One subsystem of iLB1027_lipid, a genome-scale metabolic model of Phaeodactylum tricornutum CCAP 1055/1: 8 reactions.

reaction | equation | compartment | EC | gene rule | PMID
Biomass component: Chlorophylls and pigments | 0.0461 Beta-Carotene + 0.6267 Chlorophyll a + 0.047 Chlorophyll c1 + 0.1033 Chlorophyll c2 + 0.0116 Diadinoxanthin + 0.4821 Fucoxanthin -> Biomass: chlorophylls and pigments | chloroplast | - | - | -
Biomass component: Membrane lipids | 0.0436194 1,2-Diacyl-sn-glycerol(16:1(9Z)/16:3(6Z,9Z,12Z)) [chloroplast] + 0.012268 2-O-acyl-sulfoquinovosyl diacylglycerol(20:5(5Z,8Z,11Z,14Z,17Z)/16:0/2-O-20:5(5Z,8Z,11Z,14Z,17Z)) [chloroplast] + 0.0749708 Digalactosyl-diacylglycerol(n-C16 1) [chloroplast] + 0.0627029 Diacylglyceryl-N,N,N-trimethyl-beta-alanine (20:5(5Z,8Z,11Z,14Z,17Z)/20:5(5Z,8Z,11Z,14Z,17Z)) [cytosol] + 0.165856 1,2-Diacyl-3-O-galactosyl-sn-glycerol(14:0/16:3(6Z,9Z,12Z)) [chloroplast] + 0.233769 1,2-Diacyl-3-beta-D-galactosyl-sn-glycerol (n-C16 1) [chloroplast] + 0.0949621 1,2-Diacyl-3-O-galactosyl-sn-glycerol(20:5(5Z,8Z,11Z,14Z,17Z)/16:4(6Z,9Z,12Z,15Z)) [chloroplast] + 0.0368039 Phosphatidylinositol(16:1(9Z)/16:0) [cytosol] + 0.00225867 Phosphatidylcholine(14:0/14:0) [cytosol] + 0.0209475 Phosphatidylcholine(18:1(9Z)/18:1(9Z)) [cytosol] + 0.0209475 Phosphatidylcholine(18:2(9Z,12Z)/18:2(9Z,12Z)) [cytosol] + 0.108927 Phosphatidylcholine (20:5(5Z,8Z,11Z,14Z,17Z)/16:2(9Z,12Z)) [cytosol] + 0.0301369 Phosphatidylcholine(20:5(5Z,8Z,11Z,14Z,17Z)/20:5(5Z,8Z,11Z,14Z,17Z)) [cytosol] + 0.033516 Phosphatidylcholine(22:6(4Z,7Z,10Z,13Z,16Z,19Z)/22:6(4Z,7Z,10Z,13Z,16Z,19Z)) [cytosol] + 0.0135288 Phosphatidylethanolamine (dihexadec-9enoyl, n-C16:1) [cytosol] + 0.0164595 Phosphatidylethanolamine(20:5(5Z,8Z,11Z,14Z,17Z)/20:5(5Z,8Z,11Z,14Z,17Z)) [cytosol] + 0.0749708 Phosphatidylglycerol(16:0/16:1(3E)) [chloroplast] + 0.134885 Sulfoquinovosyldiacylglycerol (n-C16 0) [chloroplast] + 0.0530671 Sulfoquinovosyl diacylglycerol(16:1(9Z)/24:0) [cytosol] + 0.0655852 Sulfoquinovosyldiacylglycerol (n-C16 1) [chloroplast] -> Biomass: membrane lipids [cytosol] | several | - | - | -
Biomass component: Triacylglycerides (TAGs) | 0.00727693 Triacylglycerol (16:1(9Z)/16:1(9Z)/16:1(9Z)) + 1.0516 Triacylglycerol (20:5(5Z,8Z,11Z,14Z,17Z)/20:5(5Z,8Z,11Z,14Z,17Z)/20:5(5Z,8Z,11Z,14Z,17Z)) -> Biomass: Triacylglycerides | cytosol | - | - | -
Biomass component: Carbohydrates | 0.2729 GDP-L-fucose + 0.1256 GDP-mannose-2-sulfate + 1.548 GDP-D-mannose + 0.2126 UDP-L-arabinose + 1.8039 UDPglucose + 0.9697 UDPgalactose + 0.3533 UDP-D-glucuronate + 0.4968 UDP-beta-L-rhamnose + 0.5039 UDP-D-xylose -> Biomass: carbohydrates + 1.9465 GDP + 6.2866 H+ + 4.3401 UDP | cytosol | - | - | -
Biomass component: DNA | 0.8319 DATP + 0.7919 DCTP + 0.7919 DGTP + 0.8319 DTTP -> Biomass: DNA + 3.2475 Diphosphate | cytosol | - | - | -
Biomass component: RNA | 0.7997 ATP + 0.7612 CTP + 0.7612 GTP + 0.7997 UTP -> Biomass: RNA + 3.1217 Diphosphate | cytosol | - | - | -
Biomass component: Proteins and Amino acids | 1.035 L-Alanyl-tRNA(Ala) + 0.4356 L-Arginyl-tRNA(Arg) + 0.3891 L-Asparaginyl-tRNA(Asn) + 0.3892 L-Aspartyl-tRNA(Asp) + 9.4017 ATP + 0.038 L-Cysteinyl-tRNA(Cys) + 0.4521 L-Glutaminyl-tRNA(Gln) + 0.4522 L-Glutamyl-tRNA(Glu) + 1.0317 Glycyl-tRNA(Gly) + 18.8033 GTP + 28.205 H2O + 0.1208 L-Histidyl-tRNA(His) + 0.447 L-Isoleucyl-tRNA(Ile) + 0.7024 L-Leucyl-tRNA(Leu) + 0.4485 L-Lysine-tRNA (Lys) + 0.1499 L-Methionyl-tRNA (Met) + 0.4648 L-Phenylalanyl-tRNA(Phe) + 0.6677 L-Prolyl-tRNA(Pro) + 0.6958 L-Seryl-tRNA(Ser) + 0.5502 L-Threonyl-tRNA(Thr) + 0.0893 L-Tryptophanyl-tRNA(Trp) + 0.2608 L-Tyrosyl-tRNA(Tyr) + 0.5817 L-Valyl-tRNA(Val) -> 9.4017 ADP + Biomass: proteins and amino acids + 18.8033 GDP + 37.6066 H+ + 28.205 Phosphate + 1.035 TRNA(Ala) + 0.4356 TRNA(Arg) + 0.3891 TRNA Asn C10H17O10PR2 + 0.3892 TRNA(Asp) + 0.038 TRNA(Cys) + 0.4521 TRNA(Gln) + 0.4522 TRNA (Glu) + 1.0317 TRNA(Gly) + 0.1208 TRNA(His) + 0.447 TRNA(Ile) + 0.7024 TRNA(Leu) + 0.4485 TRNA(Lys) + 0.1499 TRNA(Met) + 0.4648 TRNA(Phe) + 0.6677 TRNA(Pro) + 0.6958 TRNA(Ser) + 0.5502 TRNA(Thr) + 0.0893 TRNA(Trp) + 0.2608 TRNA(Tyr) + 0.5817 TRNA(Val) | cytosol | - | - | -
ATP maintenance requirement | ATP + H2O -> ADP + H+ + Phosphate | cytosol | 3.6.1.5, 3.6.3.34, 3.6.3.20, 3.6.3.53, 3.6.3.8, 3.6.3.32, 3.6.4.12, 3.6.3.48, 3.6.3.40, 3.6.3.9, 3.6.3.23, 3.6.3.22, 3.6.3.54, 3.6.3.1, 3.6.1.8, 3.6.3.29, 3.6.3.17, 3.6.3.50, 3.6.3.39, 3.6.3.19, 3.6.3.4, 3.6.3.35, 3.6.3.16, 3.6.4.4, 3.6.3.37, 3.6.4.8, 3.6.3.31, 3.6.3.6, 3.6.4.5, 3.6.3.52, 3.6.3.2, 3.6.3.14, 3.6.3.51, 3.6.3.25, 3.6.3.38, 3.6.3.33, 3.6.3.43, 3.6.4.10, 3.6.4.13, 3.6.3.3, 3.6.3.10, 3.6.3.24, 3.6.3.44, 3.6.3.15, 3.6.3.5, 3.6.1.3, 3.6.1.15, 3.6.4.2, 3.6.4.3, 3.6.3.42, 3.6.3.11, 3.6.3.28, 3.6.3.30, 3.6.4.1, 3.6.4.11, 3.6.3.47, 3.6.4.6, 3.6.3.36, 3.6.3.21, 3.6.3.12, 3.6.3.18, 3.6.3.26, 3.6.3.27, 3.6.3.7, 3.6.4.9, 3.6.4.7, 3.6.3.46, 3.6.3.41, 3.6.3.49 | - | -

Subsystem: Biomass and maintenance functions